# Piperacetazine (USAN/INN)
KEGG drug D02679
Also called: Quide (TN)

[Properties]
Formula: C24H30N2O2S
Exact mass: 410.2028
Mol weight: 410.5722

[Efficacy]
Antipsychotic

[Class]
Neuropsychiatric agent
DG03200  Antipsychotic agent
DG01905  Phenothiazine antipsychotics

[Classification]
Drug groups > Neuropsychiatric agent > DG03200  Antipsychotic agent > DG01905  Phenothiazine antipsychotics

[Comment]
Phenothiazine derivative

[Cross-references]
CAS: 3819-00-9
PubChem: 17396848
LigandBox: D02679
NIKKAJI: J8.263E
